Carbamazepine
KEGG compound C06868

Properties:
Formula: C15H12N2O
Exact mass: 236.0950
Mol weight: 236.27

Reactions:
Carbamazepine + NADPH + H+ + Oxygen <=> Carbamazepine-10,11-epoxide + NADP+ + H2O (R08312, EC 1.14.14.1, 1.14.14.-)
Carbamazepine + NADPH + H+ + Oxygen <=> 3-Hydroxycarbamazepine + NADP+ + H2O (R08313, EC 1.14.14.-)
Carbamazepine <=> 2-Hydroxycarbamazepine (R08317)

Pathways:
Drug metabolism - cytochrome P450 (map00982)

Comment:
Same as: D00252

Cross-references:
CAS: 298-46-4
PubChem: 9085
ChEBI: 3387
PDB-CCD: N6W[PDBj]
J-GLOBAL: J8.590A
